Orc5 (MGI:MGI:1347044)
Organism: Mus musculus
Type: Gene Ontology causal activity model

Annotated activities:
- Orc5 acts causally upstream of or within DNA replication [author statement supported by traceable reference: PMID 10460412]